Organism: Homo sapiens

## Subunits
Serine/threonine-protein phosphatase 2A 65 kDa regulatory subunit A alpha isoform (PPP2R1A, UniProt P30153). The PR65 subunit of protein phosphatase 2A serves as a scaffolding molecule to coordinate the assembly of the catalytic subunit and a variable regulatory B subunit. Required for proper chromosome segregation and for centromeric localization of SGOL1 in mitosis.
Replication factor C subunit 2 (RFC2, UniProt P35250). The elongation of primed DNA templates by DNA polymerase delta and epsilon requires the action of the accessory proteins proliferating cell nuclear antigen (PCNA) and activator 1. This subunit binds ATP (By similarity).

Enzyme or complex: RFC2-RIalpha complex 1